MNXR194427: reaction in the MetaNetX namespace

Reaction: dAMP (MNXM432) [side 1] + NAD(+) (MNXM8) [side 2] = dAMP (MNXM432) [side 2] + NAD(+) (MNXM8) [side 1]
Mass and charge balanced. Transport between compartments.
Compounds:
- dAMP (MNXM432; chebi:58245), C10H12N5O6P, charge -2, SMILES NC1=NC=NC2=C1N=CN2[C@H]1C[C@H](O)[C@@H](COP(=O)([O-])[O-])O1
- NAD(+) (MNXM8; chebi:57540), C21H26N7O14P2, charge -1, SMILES NC(=O)C1=CC=C[N+]([C@@H]2O[C@H](COP(=O)([O-])OP(=O)([O-])OC[C@H]3O[C@@H](N4C=NC5=C4N=CN=C5N)[C@H](O)[C@@H]3O)[C@@H](O)[C@H]2O)=C1

The same reaction in each source database:
- Rhea 65412: dAMP(in) + NAD(+)(out) = dAMP(out) + NAD(+)(in)
